# conserved hypothetical protein (PA5201); also called yhgF; tex

Organism: Pseudomonas aeruginosa PAO1
Location: Cytoplasmic
General function: nucleobase-containing compound metabolic process, DNA repair
Specific function: RNA binding, hydrolase activity, acting on ester bonds, DNA binding, nucleic acid binding

## Gene Ontology
Function: RNA binding; hydrolase activity, acting on ester bonds; DNA binding; nucleic acid binding
Process: nucleobase-containing compound metabolic process; DNA repair